EC 2.3.2.5: glutaminyl-peptide cyclotransferase (BRENDA) (part 10 of 10)
Reaction: L-glutaminyl-peptide = 5-Oxoprolyl-peptide + NH3

Names used:
- AtQC; Arabidopsis thaliana [Schilling 2007a]
- DromeQC; Drosophila melanogaster [Schilling 2007b]
- DromeQC (isoform); Drosophila melanogaster [Koch 2012a]
- gamma-glutamylamine cyclotransferase; Oryctolagus cuniculus [Bowser 2013]
- GGACT; Oryctolagus cuniculus [Bowser 2013]
- glutamine cyclotransferase; Carica papaya [Cornell 2009]
- glutaminyl cyclase; Homo sapiens, Arabidopsis thaliana, Solanum tuberosum, Rattus norvegicus, Mus musculus, Carica papaya, Drosophila melanogaster, Zymomonas mobilis, Myxococcus xanthus, Xanthomonas campestris, Ixodes scapularis, Amblyomma maculatum, Bos taurus, Porphyromonas gingivalis, Conus araneosus, Conus frigidus, Conus litteratus, Conus monile, Conus amadis, Conus miles [Schilling 2003b, Schilling 2007a, Huang 2008, Cynis 2008a, Gontsarova 2008, Cynis 2008b, Schilling 2008a, Schilling 2008b, Calvaresi 2008, Seifert 2009, Hook 2008, Hartlage-Ruebsamen 2009, Buchholz 2009, Hartlage-Ruebsamen 2011, Ruiz-Carrillo 2011, Koch 2012a, Carrillo 2010, Koch 2012b, Huang 2011, Huang 2010, Huang 2014, Waniek 2015, Becker 2016, Seifert 2015, Adamson 2013]
- glutaminyl cyclase; further papers [Hoefling 2014, Cynis 2014, Bridel 2017, Bender 2019, Li 2016, Ngo 2018, Wu 2019, Xu 2019, Schlenzig 2018, Pozzi 2018, Vijayasarathy 2018, Hielscher-Michael 2016, Hartlage-Ruebsamen 2018, Vijayan 2019, Tran 2019]
- glutaminyl cyclase (isoenzyme); Mus musculus, Homo sapiens [Stephan 2009]
- glutaminyl-peptide cyclotransferase-like protein; Homo sapiens [Wu 2019, Logtenberg 2019]
- golgi resident enzyme; Homo sapiens [Xu 2019]
- Golgi resident glutaminyl cyclase; Homo sapiens [Bender 2019, Pozzi 2018, Vijayan 2019]
- Golgi-resident enzyme; Homo sapiens [Wu 2019, Logtenberg 2019]
- Golgi-resident glutaminyl cyclase; Homo sapiens [Huang 2011]
- gQC; Homo sapiens [Huang 2011, Xu 2019, Pozzi 2018, Vijayan 2019]
- h-isoQC; Homo sapiens [Cynis 2008b, Xu 2019]
- h-QC; Homo sapiens [Xu 2019]
- hQC; Homo sapiens [Bender 2019, Li 2016, Ngo 2018, Pozzi 2018, Vijayan 2019, Tran 2019]
- isoDromeQC; Drosophila melanogaster [Schilling 2007b]
- isoDromeQC (isoform); Drosophila melanogaster [Koch 2012a]
- isoGlutaminyl cyclase; Homo sapiens [Xu 2019]
- isoQC; Homo sapiens [Bender 2019, Wu 2019, Logtenberg 2019]
- isoQC (isozyme); Mus musculus [Becker 2016, Hoefling 2014]
- PgQC; Porphyromonas gingivalis [Bender 2019]
- QC; Rattus norvegicus [Schilling 2008a]
- QCT; Carica papaya [Cornell 2009]
- Qpct; Mus musculus [Hoefling 2014]
- Qpct (isozyme); Mus musculus [Becker 2016]
- Qpct1 (isozyme); Mus musculus [Becker 2016]
- QPCTL; Homo sapiens [Wu 2019, Logtenberg 2019]
- secretory glutaminyl cyclase; Homo sapiens [Bender 2019, Xu 2019, Pozzi 2018, Vijayan 2019]
- sQC; Homo sapiens [Bender 2019, Xu 2019, Pozzi 2018, Vijayan 2019]
- sQC (secretory glutaminyl cyclase); Homo sapiens [Huang 2011]
- StQC; Solanum tuberosum [Schilling 2007a]

References:
[Schilling 2003b] Schilling, S.; Niestroj, A.J.; Rahfeld, J.U.; Hoffmann, T.; Wermann, M.; Zunkel, K.; Wasternack, C.; Demuth, H.U. Identification of human glutaminyl cyclase as a metalloenzyme. Potent inhibition by imidazole derivatives and heterocyclic chelators (2003), J. Biol. Chem., 278, 49773-49779.
[Schilling 2007a] Schilling, S.; Stenzel, I.; von Bohlen, A.; Wermann, M.; Schulz, K.; Demuth, H.U.; Wasternack, C. Isolation and characterization of the glutaminyl cyclases from Solanum tuberosum and Arabidopsis thaliana: implications for physiological functions (2007), Biol. Chem., 388, 145-153.
[Huang 2008] Huang, K.F.; Wang, Y.R.; Chang, E.C.; Chou, T.L.; Wang, A.H. A conserved hydrogen-bond network in the catalytic centre of animal glutaminyl cyclases is critical for catalysis (2008), Biochem. J., 411, 181-190.
[Schilling 2007b] Schilling, S.; Lindner, C.; Koch, B.; Wermann, M.; Rahfeld, J.U.; von Bohlen, A.; Rudolph, T.; Reuter, G.; Demuth, H.U. Isolation and characterization of glutaminyl cyclases from Drosophila: evidence for enzyme forms with different subcellular localization (2007), Biochemistry, 46, 10921-10930.
[Cynis 2008a] Cynis, H.; Scheel, E.; Saido, T.C.; Schilling, S.; Demuth, H.U. Amyloidogenic processing of amyloid precursor protein: evidence of a pivotal role of glutaminyl cyclase in generation of pyroglutamate-modified amyloid-beta (2008), Biochemistry, 47, 7405-7413.
[Gontsarova 2008] Gontsarova, A.; Kaufmann, E.; Tumani, H.; Dressel, A.; Mandel, F.; Wiesmueller, K.H.; Kunert-Keil, C.; Brinkmeier, H. Glutaminyl cyclase activity is a characteristic feature of human cerebrospinal fluid (2008), Clin. Chim. Acta, 389, 152-159.
[Cynis 2008b] Cynis, H.; Rahfeld, J.U.; Stephan, A.; Kehlen, A.; Koch, B.; Wermann, M.; Demuth, H.U.; Schilling, S. Isolation of an isoenzyme of human glutaminyl cyclase: retention in the Golgi complex suggests involvement in the protein maturation machinery (2008), J. Mol. Biol., 379, 966-980.
[Schilling 2008a] Schilling, S.; Appl, T.; Hoffmann, T.; Cynis, H.; Schulz, K.; Jagla, W.; Friedrich, D.; Wermann, M.; Buchholz, M.; Heiser, U.; von Hoersten, S.; Demuth, H.U. Inhibition of glutaminyl cyclase prevents pGlu-Abeta formation after intracortical/hippocampal microinjection in vivo/in situ (2008), J. Neurochem., 106, 1225-1236.
[Schilling 2008b] Schilling, S.; Zeitschel, U.; Hoffmann, T.; Heiser, U.; Francke, M.; Kehlen, A.; Holzer, M.; Hutter-Paier, B.; Prokesch, M.; Windisch, M.; Jagla, W.; Schlenzig, D.; Lindner, C.; Rudolph, T.; Reuter, G.; Cynis, H.; Montag, D.; Demuth, H.U.; Rossner, S. Glutaminyl cyclase inhibition attenuates pyroglutamate Abeta and Alzheimers disease-like pathology (2008), Nat. Med., 14, 1106-1111.
[Calvaresi 2008] Calvaresi, M.; Garavelli, M.; Bottoni, A. Computational evidence for the catalytic mechanism of glutaminyl cyclase. A DFT investigation (2008), Proteins, 73, 527-538.
[Cornell 2009] Cornell, H.J.; Doherty, W.; Stelmasiak, T. Papaya latex enzymes capable of detoxification of gliadin (2009), Amino Acids, 38, 155-165.
[Seifert 2009] Seifert, F.; Schulz, K.; Koch, B.; Manhart, S.; Demuth, H.U.; Schilling, S. Glutaminyl cyclases display significant catalytic proficiency for glutamyl substrates (2009), Biochemistry, 48, 11831-11833.
[Hook 2008] Hook, V.; Schechter, I.; Demuth, H.U.; Hook, G. Alternative pathways for production of beta-amyloid peptides of Alzheimers disease (2008), Biol. Chem., 389, 993-1006.
[Stephan 2009] Stephan, A.; Wermann, M.; Von Bohlen, A.; Koch, B.; Cynis, H.; Demuth, H.; Schilling, S. Mammalian glutaminyl cyclases and their isoenzymes have identical enzymatic characteristics (2009), FEBS J., 276, 6522-6536.
[Hartlage-Ruebsamen 2009] Hartlage-Ruebsamen, M.; Staffa, K.; Waniek, A.; Wermann, M.; Hoffmann, T.; Cynis, H.; Schilling, S.; Demuth, H.U.; Rossner, S. Developmental expression and subcellular localization of glutaminyl cyclase in mouse brain (2009), Int. J. Dev. Neurosci., 27, 825-835.
[Buchholz 2009] Buchholz, M.; Hamann, A.; Aust, S.; Brandt, W.; Boehme, L.; Hoffmann, T.; Schilling, S.; Demuth, H.U.; Heiser, U. Inhibitors for human glutaminyl cyclase by structure based design and bioisosteric replacement (2009), J. Med. Chem., 52, 7069-7080.
[Hartlage-Ruebsamen 2011] Hartlage-Ruebsamen, M.; Morawski, M.; Waniek, A.; Jaeger, C.; Zeitschel, U.; Koch, B.; Cynis, H.; Schilling, S.; Schliebs, R.; Demuth, H.U.; Rossner, S. Glutaminyl cyclase contributes to the formation of focal and diffuse pyroglutamate (pGlu)-Abeta deposits in hippocampus via distinct cellular mechanisms (2011), Acta Neuropathol., 121, 705-719.
[Bowser 2013] Bowser, T.E.; Trawick, M.L. Probing the specificity of gamma-glutamylamine cyclotransferase: an enzyme involved in the metabolism of transglutaminase-catalyzed protein crosslinks (2013), Amino Acids, 44, 143-150.
[Ruiz-Carrillo 2011] Ruiz-Carrillo, D.; Koch, B.; Parthier, C.; Wermann, M.; Dambe, T.; Buchholz, M.; Ludwig, H.H.; Heiser, U.; Rahfeld, J.U.; Stubbs, M.T.; Schilling, S.; Demuth, H.U. Structures of glycosylated mammalian glutaminyl cyclases reveal conformational variability near the active center (2011), Biochemistry, 50, 6280-6288.
[Koch 2012a] Koch, B.; Kolenko, P.; Buchholz, M.; Ruiz Carrillo, D.; Parthier, C.; Wermann, M.; Rahfeld, J.U.; Reuter, G.; Schilling, S.; Stubbs, M.T.; Demuth, H.U. Crystal structures of glutaminyl cyclases (QCs) from Drosophila melanogaster reveal active site conservation between insect and mammalian QCs (2012), Biochemistry, 51, 7383-7392.
[Carrillo 2010] Carrillo, D.R.; Parthier, C.; Jaenckel, N.; Grandke, J.; Stelter, M.; Schilling, S.; Boehme, M.; Neumann, P.; Wolf, R.; Demuth, H.U.; Stubbs, M.T.; Rahfeld, J.U. Kinetic and structural characterization of bacterial glutaminyl cyclases from Zymomonas mobilis and Myxococcus xanthus (2010), Biol. Chem., 391, 1419-1428.
[Koch 2012b] Koch, B.; Buchholz, M.; Wermann, M.; Heiser, U.; Schilling, S.; Demuth, H.U. Probing secondary glutaminyl cyclase (QC) inhibitor interactions applying an in silico-modeling/site-directed mutagenesis approach: implications for drug development (2012), Chem. Biol. Drug Des., 80, 937-946.
[Huang 2011] Huang, K.F.; Liaw, S.S.; Huang, W.L.; Chia, C.Y.; Lo, Y.C.; Chen, Y.L.; Wang, A.H. Structures of human Golgi-resident glutaminyl cyclase and its complexes with inhibitors reveal a large loop movement upon inhibitor binding (2011), J. Biol. Chem., 286, 12439-12449.
[Huang 2010] Huang, W.L.; Wang, Y.R.; Ko, T.P.; Chia, C.Y.; Huang, K.F.; Wang, A.H. Crystal structure and functional analysis of the glutaminyl cyclase from Xanthomonas campestris (2010), J. Mol. Biol., 401, 374-388.
[Huang 2014] Huang, K.F.; Hsu, H.L.; Karim, S.; Wang, A.H. Structural and functional analyses of a glutaminyl cyclase from Ixodes scapularis reveal metal-independent catalysis and inhibitor binding (2014), Acta Crystallogr. Sect. D, 70, 789-801.
[Waniek 2015] Waniek, A.; Hartlage-Ruebsamen, M.; Hoefling, C.; Kehlen, A.; Schilling, S.; Demuth, H.U.; Rossner, S. Identification of thyrotropin-releasing hormone as hippocampal glutaminyl cyclase substrate in neurons and reactive astrocytes (2015), Biochim. Biophys. Acta, 1852, 146-155.
[Becker 2016] Becker, A.; Eichentopf, R.; Sedlmeier, R.; Waniek, A.; Cynis, H.; Koch, B.; Stephan, A.; Baeuscher, C.; Kohlmann, S.; Hoffmann, T.; Kehlen, A.; Berg, S.; Freyse, E.J.; Osmand, A.; Plank, A.C.; Rossner, S.; von Hoersten, S.; Graubner, S.; Demuth, H.U.; Schilling, S. IsoQC (QPCTL) knock-out mice suggest differential substrate conversion by glutaminyl cyclase isoenzymes (2016), Biol. Chem., 397, 45-55.
[Seifert 2015] Seifert, F.; Demuth, H.U.; Weichler, T.; Ludwig, H.H.; Tittmann, K.; Schilling, S. Phosphate ions and glutaminyl cyclases catalyze the cyclization of glutaminyl residues by facilitating synchronized proton transfers (2015), Bioorg. Chem., 60, 98-101.
[Adamson 2013] Adamson, S.W.; Browning, R.E.; Chao, C.C.; Bateman, R.C.; Ching, W.M.; Karim, S. Molecular characterization of tick salivary gland glutaminyl cyclase (2013), Insect Biochem. Mol. Biol., 43, 781-793.
[Hoefling 2014] Hoefling, C.; Indrischek, H.; Hoepcke, T.; Waniek, A.; Cynis, H.; Koch, B.; Schilling, S.; Morawski, M.; Demuth, H.U.; Rossner, S.; Hartlage-Ruebsamen, M. Mouse strain and brain region-specific expression of the glutaminyl cyclases QC and isoQC (2014), Int. J. Dev. Neurosci., 36, 64-73.
[Cynis 2014] Cynis, H.; Funkelstein, L.; Toneff, T.; Mosier, C.; Ziegler, M.; Koch, B.; Demuth, H.U.; Hook, V. Pyroglutamate-amyloid-beta and glutaminyl cyclase are colocalized with amyloid-beta in secretory vesicles and undergo activity-dependent, regulated secretion (2014), Neurodegener. Dis., 14, 85-97.
[Bridel 2017] Bridel, C.; Hoffmann, T.; Meyer, A.; Durieux, S.; Koel-Simmelink, M.A.; Orth, M.; Scheltens, P.; Lues, I.; Teunissen, C.E. Glutaminyl cyclase activity correlates with levels of Abeta peptides and mediators of angiogenesis in cerebrospinal fluid of Alzheimers disease patients (2017), Alzheimers Res. Ther., 9, 38 .
[Bender 2019] Bender, P.; Egger, A.; Westermann, M.; Taudte, N.; Sculean, A.; Potempa, J.; Moeller, B.; Buchholz, M.; Eick, S. Expression of human and Porphyromonas gingivalis glutaminyl cyclases in periodontitis and rheumatoid arthritis-A pilot study (2019), Arch. Oral Biol., 97, 223-230 .
[Li 2016] Li, M.; Dong, Y.; Yu, X.; Zou, Y.; Zheng, Y.; Bu, X.; Quan, J.; He, Z.; Wu, H. Inhibitory effect of flavonoids on human glutaminyl cyclase (2016), Bioorg. Med. Chem., 24, 2280-2286 .
[Ngo 2018] Ngo, V.T.H.; Hoang, V.H.; Tran, P.T.; Van Manh, N.; Ann, J.; Kim, E.; Cui, M.; Choi, S.; Lee, J.; Kim, H.; Ha, H.J.; Choi, K.; Kim, Y.H.; Lee, J. Structure-activity relationship investigation of Phe-Arg mimetic region of human glutaminyl cyclase inhibitors (2018), Bioorg. Med. Chem., 26, 3133-3144 .
[Wu 2019] Wu, Z.; Weng, L.; Zhang, T.; Tian, H.; Fang, L.; Teng, H.; Zhang, W.; Gao, J.; Hao, Y.; Li, Y.; Zhou, H.; Wang, P. Identification of glutaminyl cyclase isoenzyme isoQC as a regulator of SIRPalpha-CD47 axis (2019), Cell Res., 29, 502-505 .
[Xu 2019] Xu, A.; He, F.; Yu, C.; Qu, Y.; Zhang, Q.; Lv, J.; Zhang, X.; Ran, Y.; Wei, C.; Wu, J. The development of small molecule inhibitors of glutaminyl cyclase and isoglutaminyl cyclase for Alzheimers disease (2019), ChemistrySelect, 4, 10591-10600 .
[Schlenzig 2018] Schlenzig, D.; Cynis, H.; Hartlage-Ruebsamen, M.; Zeitschel, U.; Menge, K.; Fothe, A.; Ramsbeck, D.; Spahn, C.; Wermann, M.; Rossner, S.; Buchholz, M.; Schilling, S.; Demuth, H.U. Dipeptidyl-peptidase activity of meprin beta links N-truncation of Abeta with glutaminyl cyclase-catalyzed pGlu-Abeta formation (2018), J. Alzheimers Dis., 66, 359-375 .
[Pozzi 2018] Pozzi, C.; Di Pisa, F.; Benvenuti, M.; Mangani, S. The structure of the human glutaminyl cyclase-SEN177 complex indicates routes for developing new potent inhibitors as possible agents for the treatment of neurological disorders (2018), J. Biol. Inorg. Chem., 23, 1219-1226 .
[Vijayasarathy 2018] Vijayasarathy, M.; Basheer, S.M.; Balaram, P. Cone snail glutaminyl cyclase sequences from transcriptomic analysis and mass spectrometric characterization of two pyroglutamyl conotoxins (2018), J. Proteome Res., 17, 2695-2703 .
[Hielscher-Michael 2016] Hielscher-Michael, S.; Griehl, C.; Buchholz, M.; Demuth, H.U.; Arnold, N.; Wessjohann, L.A. Natural products from microalgae with potential against Alzheimers disease sulfolipids are potent glutaminyl cyclase inhibitors (2016), Mar. Drugs, 14, 203 .
[Hartlage-Ruebsamen 2018] Hartlage-Ruebsamen, M.; Bluhm, A.; Piechotta, A.; Linnert, M.; Rahfeld, J.U.; Demuth, H.U.; Lues, I.; Kuhn, P.H.; Lichtenthaler, S.F.; Rossner, S.; Hoefling, C. Immunohistochemical evidence from APP-transgenic mice for glutaminyl cyclase as drug target to diminish pE-Abeta formation (2018), Molecules, 23, 924 .
[Logtenberg 2019] Logtenberg, M.E.W.; Jansen, J.H.M.; Raaben, M.; Toebes, M.; Franke, K.; Brandsma, A.M.; Matlung, H.L.; Fauster, A.; Gomez-Eerland, R.; Bakker, N.A.M.; van der Schot, S.; Marijt, K.A.; Verdoes, M.; Haanen, J.B.A.G.; van den Berg, J.H.; Neefjes, J.; van den Berg, T.K.; Brummelkamp, T.R.; Leusen, J.H.W.; Scheeren, F.A.; Schumacher, T.N. Glutaminyl cyclase is an enzymatic modifier of the CD47-SIRPalpha axis and a target for cancer immunotherapy (2019), Nat. Med., 25, 612-619 .
[Vijayan 2019] Vijayan, D.K.; Zhang, K.Y.J. Human glutaminyl cyclase Structure, function, inhibitors and involvement in Alzheimers disease (2019), Pharmacol. Res., 147, 104342 .
[Tran 2019] Tran, P.; Hoang, V.; Lee, J.; Hien, T.; Tung, N.; Ngo, S. In vitro and in silico determination of glutaminyl cyclase inhibitors (2019), RSC Adv., 9, 29619-29627 .